# PDPN
Organism: Homo sapiens
Protein name: Podoplanin

Ligands in cell-cell communication lists:
1. CLEC1B (C-type lectin domain family 1 member B): listed by ConnectomeDB2025, ICELLNET (via LIANA), ICELLNET v2, LIANA consensus; PMID 25458834, 17616532
2. EZR (Ezrin): listed by ICELLNET v2; PMID 17046996
3. LGALS8 (Galectin-8): listed by ConnectomeDB2025; PMID 19268462
4. MSN (Moesin): listed by ICELLNET v2; PMID 17046996